SLC24A1 (Homo sapiens): relations recorded in NCI Pathway Interaction Database
Pathway Commons derived these pairs by rule from the database's reactions. Any PMIDs belong to those reactions, and may not test the pair.

SLC24A1 catalyses a step that follows the step catalysed by CCL11 [PMID 1313429, 1708307, 3919143, 7683662, 7750573, 8125934 and 34 more]; CXCL10 [PMID 1313429, 1708307, 3919143, 7683662, 7750573, 8125934 and 34 more]; CXCL11 [PMID 1313429, 1708307, 3919143, 7683662, 7750573, 8125934 and 34 more]; CXCL13 [PMID 1313429, 1708307, 3919143, 7683662, 7750573, 8125934 and 34 more]; CXCL9 [PMID 1313429, 1708307, 3919143, 7683662, 7750573, 8125934 and 34 more]; CXCR3 [PMID 1313429, 1708307, 3919143, 7683662, 7750573, 8125934 and 34 more]; ERBB2 [PMID 1313429, 1708307, 3919143, 7683662, 7750573, 8125934 and 34 more]; ERBB3 [PMID 1313429, 1708307, 3919143, 7683662, 7750573, 8125934 and 34 more]; FZD2 [PMID 1313429, 1708307, 3919143, 7683662, 7750573, 8125934 and 34 more]; NRG1 [PMID 1313429, 1708307, 3919143, 7683662, 7750573, 8125934 and 34 more]; PF4 [PMID 1313429, 1708307, 3919143, 7683662, 7750573, 8125934 and 34 more]; WNT5A [PMID 1313429, 1708307, 3919143, 7683662, 7750573, 8125934 and 34 more].